Pathway: tetrahydrofolate interconversion
Organism: Methanoregula boonei (strain DSM 21154 / JCM 14090 / 6A8)

Class: One-carbon metabolism

Member: Bifunctional protein FolD, gene folD (Mboo_2188), UniProt A7IAE1, EC 1.5.1.5, 3.5.4.9
  (6R)-5,10-methylene-5,6,7,8-tetrahydrofolate + NADP(+) = (6R)-5,10-methenyltetrahydrofolate + NADPH [RHEA:22812]
  (6R)-5,10-methenyltetrahydrofolate + H2O = (6R)-10-formyltetrahydrofolate + H(+) [RHEA:23700]
  Function: Catalyzes the oxidation of 5,10-methylenetetrahydrofolate to 5,10-methenyltetrahydrofolate and then the hydrolysis of 5,10-methenyltetrahydrofolate to 10-formyltetrahydrofolate.
  Evidence for the pathway: by sequence model
